Therapeutic Potential of the Restoration of the p53 Protein Family Members in the EGFR-Mutated Lung Cancer
The Therapeutic Potential of the Restoration of the p53 Protein Family Members in the EGFR-Mutated Lung Cancer. Matilde Fregni, et al. Int J Mol Sci. 2022 Jul;23(13):7213. PMC9267050, F2

Reactivation of p53 protein family for improved therapy in EGFR-mutated (EGFRmut) lung cancer. Targeted drugs or repurposed drugs that reactivate p53 proteins in EGFR-mutated malignancies are promising candidates for improved cancer therapy. APR-246 (eprenetapopt) refolds mutant p53 to wild-type conformation and might induce lysosome-mediate degradation of mutant EGFR protein (EGFRmut). At the same time, repurposed protoporphyrin IX (PpIX) and metformin (MET) might promote reactivation of wild-type p53 and p73 by inhibiting their interactions with MDM2 and MDMX or activating acetylation of p53 and p73 respectively. The reactivation of both tumor suppressor proteins might enhance apoptosis induction in the presence of EGFRmut. In addition, it might be foreseen that metformin-mediated inhibition of EGFR-PI3K—AKT pathway will further enhance the response of EGFR-mutated cancer cells to the treatment.

Automatic matches of the figure's words to Homo sapiens gene names (unchecked): MDM2, EGFR, PDK1, BAX
